Pathway: isopentenyl diphosphate biosynthesis via DXP pathway
Organism: Rhizobium johnstonii (strain DSM 114642 / LMG 32736 / 3841) (Rhizobium leguminosarum bv. viciae)

Class: Isoprenoid biosynthesis

Sub-pathway: isopentenyl diphosphate from 1-deoxy-D-xylulose 5-phosphate
Step 1 of 6: 1-deoxy-D-xylulose 5-phosphate reductoisomerase, gene dxr (RL4372), UniProt Q1MB26, EC 1.1.1.267
  1-deoxy-D-xylulose 5-phosphate + NADPH + H(+) => 2-C-methyl-D-erythritol 4-phosphate + NADP(+) [RHEA:13717]
  Cofactors: Mg(2+), Mn(2+)
  Function: Catalyzes the NADPH-dependent rearrangement and reduction of 1-deoxy-D-xylulose-5-phosphate (DXP) to 2-C-methyl-D-erythritol 4-phosphate (MEP).
  Evidence for the pathway: by sequence model
Step 2 of 6: Bifunctional enzyme IspD/IspF, gene ispDF (RL2254), UniProt Q1MH21, EC 2.7.7.60, 4.6.1.12
  2-C-methyl-D-erythritol 4-phosphate + CTP + H(+) = 4-CDP-2-C-methyl-D-erythritol + diphosphate [RHEA:13429]
  4-CDP-2-C-methyl-D-erythritol 2-phosphate = 2-C-methyl-D-erythritol 2,4-cyclic diphosphate + CMP [RHEA:23864]
  Cofactors: a divalent metal cation
  Function: Bifunctional enzyme that catalyzes the formation of 4-diphosphocytidyl-2-C-methyl-D-erythritol from CTP and 2-C-methyl-D-erythritol 4-phosphate (MEP) (IspD), and catalyzes the conversion of 4-diphosphocytidyl-2-C-methyl-D-erythritol 2-phosphate (CDP-ME2P) to 2-C-methyl-D-erythritol 2,4-cyclodiphosphate (ME-CPP) with a corresponding release of cytidine 5-monophosphate (CMP) (IspF).
  Evidence for the pathway: by sequence model
Step 3 of 6: 4-diphosphocytidyl-2-C-methyl-D-erythritol kinase, gene ispE (RL0935), UniProt Q1MKS2, EC 2.7.1.148
  4-CDP-2-C-methyl-D-erythritol + ATP = 4-CDP-2-C-methyl-D-erythritol 2-phosphate + ADP + H(+) [RHEA:18437]
  Function: Catalyzes the phosphorylation of the position 2 hydroxy group of 4-diphosphocytidyl-2C-methyl-D-erythritol.
  Evidence for the pathway: by sequence model
Step 4 of 6: Bifunctional enzyme IspD/IspF, gene ispDF (RL2254), UniProt Q1MH21, EC 2.7.7.60, 4.6.1.12
  2-C-methyl-D-erythritol 4-phosphate + CTP + H(+) = 4-CDP-2-C-methyl-D-erythritol + diphosphate [RHEA:13429]
  4-CDP-2-C-methyl-D-erythritol 2-phosphate = 2-C-methyl-D-erythritol 2,4-cyclic diphosphate + CMP [RHEA:23864]
  Cofactors: a divalent metal cation
  Evidence for the pathway: by sequence model
Step 5 of 6: 4-hydroxy-3-methylbut-2-en-1-yl diphosphate synthase (flavodoxin), gene ispG (RL4630), UniProt Q1MAC5, EC 1.17.7.3
  (2E)-4-hydroxy-3-methylbut-2-enyl diphosphate + oxidized [flavodoxin] + H2O + 2 H(+) = 2-C-methyl-D-erythritol 2,4-cyclic diphosphate + reduced [flavodoxin] [RHEA:43604]
  Cofactors: [4Fe-4S] cluster
  Evidence for the pathway: by sequence model
Step 6 of 6: 4-hydroxy-3-methylbut-2-enyl diphosphate reductase, gene ispH (RL1030), UniProt Q1MKH8, EC 1.17.7.4
  isopentenyl diphosphate + 2 oxidized [2Fe-2S]-[ferredoxin] + H2O = (2E)-4-hydroxy-3-methylbut-2-enyl diphosphate + 2 reduced [2Fe-2S]-[ferredoxin] + 2 H(+) [RHEA:24488]
  dimethylallyl diphosphate + 2 oxidized [2Fe-2S]-[ferredoxin] + H2O = (2E)-4-hydroxy-3-methylbut-2-enyl diphosphate + 2 reduced [2Fe-2S]-[ferredoxin] + 2 H(+) [RHEA:24825]
  Cofactors: [4Fe-4S] cluster
  Evidence for the pathway: by sequence model
